MNXR134534: reaction in the MetaNetX namespace

Reaction: glutathione disulfide + hydroquinone = chlorohydroquinone + 2 glutathione
Not balanced or not checked.
EC numbers: 1.97.1.-

The same reaction in each source database:
- ModelSEED rxn03579: 2 GSH + Chloroquinol = Oxidized glutathione + Quinol
